Proposed model of SmWRKY33‐mediated tanshinone biosynthesis in Danshen
The Jasmonate‐Responsive SmMPK3–SmWRKY33 Module Positively Regulates Tanshinone Biosynthesis in Salvia miltiorrhiza
. Renjun Qu, et al. Plant Biotechnol J. 2026 Feb;24(2). PMC12906826, F8

Proposed model of SmWRKY33‐mediated tanshinone biosynthesis in Danshen. SmWRKY33 acts as a key transcription factor in JA‐induced tanshinone biosynthesis. JA triggers SmWRKY33 expression and promotes SmJAZ8 degradation via the SCFCOI1‐mediated 26S proteasome pathway, thereby releasing SmWRKY33. Once SmJAZ8 is removed, SmWRKY33 activates the expression of CPS1, KSL1, CYP76AH3, CYP71D373 and 2‐ODD14, leading to enhanced tanshinone biosynthesis. JA also induces SmMPK3 expression. SmMPK3 phosphorylates SmWRKY33, thereby enhancing its transcriptional activity and DNA binding ability, and ultimately positively regulates the biosynthesis of tanshinone

Automatic matches of the figure's words to Homo sapiens gene names (unchecked): CPS1, CYP21A2, PM20D1, CTSL, NLN, GGPS1, CPP
